Snta1 (MGI:MGI:101772)
Organism: Mus musculus
Type: Gene Ontology causal activity model

Annotated activities:
- Snta1 acts causally upstream of or within regulation of vasoconstriction by circulating norepinephrine [mutant phenotype: PMID 12600881]
- Snta1 acts causally upstream of or within neuromuscular junction development [mutant phenotype: PMID 10995443]
- Snta1 has protein binding; input Kcnj10 [physical interaction: PMID 15310750]
Other statements:
- Snta1 (located in postsynaptic membrane) [direct assay: PMID 10995443]
- Snta1 (located in sarcolemma (part of cell of skeletal muscle; part of quadriceps femoris muscle)) [direct assay: PMID 11115849]
- Snta1 (part of protein-containing complex) [sequence orthology: PMID 18468998]